CAV1 (caveolin 1, caveolae protein, 22kDa)
Signalling relations curated in SPIKE. Organism: Homo sapiens.

Member of: Caveolins (family)
Upstream: FOXO1 activates (+) CAV1 by transcription regulation [Roy 2008, PMID 18444242]
Upstream: ABL1 activates (+) CAV1 by phosphorylation [Colicelli 2010, PMID 20841568] [ 0, PMID 12531427]
Upstream: SRC activates (+) CAV1 by phosphorylation [Dittmann 2008, PMID 18789131]
Downstream: CAV1 activates (+) EGFR by physical interaction [Dittmann 2008, PMID 18789131]
Interacts with: TRAF2 (IP) [PMID 11112773, 16713569]; SRC [PMID 8621645]; NEDD8 (Y2H) [PMID 17145710]; TGFBR1 [PMID 11102446]; BMX (IP) [PMID 16189514]; ABCB1 [PMID 15498565]; SCP2 (IP) [PMID 16189514]; GJB2 (IP) [PMID 16189514]; GJA1 (IP) [PMID 16189514]; GRB7 [PMID 11075810]; UBE2M (Y2H) [PMID 17145710]; FLOT2 (IP) [PMID 16189514]; FLOT1 (Y2H) [PMID 17145710]; PDGFRA (IP) [PMID 16189514]; CAV2 (IP) [PMID 16189514]; RCVRN (IP) [PMID 16713569]; PTPRF [PMID 12176037]; PTPN1 (IP) [PMID 12176037, 16189514]; PTPN6 (IP) [PMID 12176037, 16189514]; PTPN11 (IP) [PMID 12176037, 16189514]; PTGS2 (IP) [PMID 16189514]; PTEN [PMID 12176037]; HRAS [PMID 8621645]; PRNP (IP) [PMID 16713569]; MAPK3 [PMID 12388423]
Interacts with: MAPK1 [PMID 2388423]; POU3F3 (Y2H) [PMID 17145710]; PPP1CA (IP) [PMID 16189514]; PLD1 [PMID 12429840]; AR (IP) [PMID 11278309, 16713569]; APP (IP) [PMID 16189514]; IGHA1 (Y2H) [PMID 17145710]; IGKC (Y2H) [PMID 17145710]; EGFR (IP) [PMID 10781609, 17145710, 18789131]; S1PR1 (IP) [PMID 16189514]; GRK2 (IP) [PMID 16189514]; DNM1 [PMID 11956154]; DMBT1 (Y2H) [PMID 17145710]